MIBiG BGC0000032: A23187

Organism: Streptomyces chartreusis NRRL 3882 (NCBI taxon 1079985)
Biosynthetic class: PKS
Locus: HM452329.1. Evidence linking the locus to the compound: Knock-out studies
Annotation: completeness unknown, quality questionable.

Compounds
- A23187: C29H37N3O6, 523.2682 Da; SMILES C[C@@H]1CC[C@]2([C@@H](C[C@H]([C@H](O2)[C@H](C)C(=O)C3=CC=CN3)C)C)O[C@@H]1CC4=NC5=C(O4)C=CC(=C5C(=O)O)NC; bioactivity: Cytotoxicity; structure evidence: NMR [doi:10.1021/ja00813a047]; Other (IR) [doi:10.1021/ja00813a047]; database ids npatlas:NPA03386

Genes, in cluster order
- AEH42470.1 (680 aa, + strand): peptidase S15. predicted role: biosynthetic, additional; domains PF00561
- AEH42471.1 (521 aa, - strand): CoA ligase. predicted role: biosynthetic, additional; domain order AMP-binding
- AEH42472.1 (331 aa, + strand): oxidoreductase. predicted role: biosynthetic, additional; domain order PKS_ER
- SchA1 (AEH42473.1; 2942 aa, + strand): polyketide synthase. predicted role: biosynthetic; domain order PKS_KS(Hybrid-KS) - PKS_AT - PKS_PP - PKS_KS(Modular-KS) - PKS_AT - PKS_KR - PKS_PP
- SchA2 (AEH42474.1; 2063 aa, + strand): polyketide synthase. predicted role: biosynthetic; domain order PKS_KS(Modular-KS) - PKS_AT - PKS_DH - PKS_ER - PKS_KR - PKS_PP - PKS_Docking_Cterm
- SchR1 (AEH42475.1; 398 aa, + strand): TylR family regulator
- SchU1 (AEH42476.1; 183 aa, - strand): hypothetical protein. domain order Polyketide_cyc2
- SchM (AEH42477.1; 229 aa, - strand): N-methyl-transferase
- SchR2 (AEH42478.1; 1040 aa, + strand): luxR family regulator. predicted role: regulatory
- SchB1 (AEH42479.1; 535 aa, - strand): anthranilate synthase. predicted role: biosynthetic, additional
- SchB2 (AEH42480.1; 226 aa, - strand): isochorismatase. predicted role: biosynthetic, additional
- SchB3 (AEH42481.1; 270 aa, - strand): 2,3-dihydroxybenzoate-2,3-dehydrogenase. predicted role: biosynthetic, additional; domain order PKS_KR
- SchB4 (AEH42482.1; 404 aa, - strand): 3-deoxy-D-arabino-heptulosonate 7-phosphate
- SchN1 (AEH42483.1; 379 aa, + strand): acyl-CoA dehydrogenase. predicted role: biosynthetic, additional; domains Acyl-CoA_dh_N, Acyl-CoA_dh_M, Acyl-CoA_dh_1
- SchN2 (AEH42484.1; 494 aa, + strand): adenylation for L-proline. predicted role: biosynthetic, additional; domain order AMP-binding
- SchN3 (AEH42485.1; 87 aa, + strand): proline carrier protein. predicted role: biosynthetic, additional; domain order PP-binding
- SchU2 (AEH42486.1; 180 aa, + strand): hypothetical protein
- SchA3 (AEH42487.1; 1618 aa, + strand): polyketide synthase. predicted role: biosynthetic; domain order PKS_KS(Modular-KS) - PKS_AT - PKS_DH - PKS_KR
- SchT (AEH42488.1; 749 aa, - strand): transmembrane transport protein. predicted role: biosynthetic, additional
- SchR3 (AEH42489.1; 211 aa, + strand): TetR family regulator. predicted role: regulatory
- SchA4 (AEH42490.1; 1638 aa, - strand): polyketide synthase. predicted role: biosynthetic; domain order PKS_KS(Modular-KS) - PKS_AT - PKS_KR - PKS_PP - PKS_Docking_Cterm
- SchA5 (AEH42491.1; 3956 aa, - strand): polyketide synthase. predicted role: biosynthetic; domain order PKS_Docking_Nterm - PKS_KS(Modular-KS) - PKS_AT - PKS_DH - PKS_KR - ACP - PKS_KS(Modular-KS) - PKS_AT - PKS_DH - PKS_ER - PKS_KR - PKS_PP - PKS_Docking_Cterm
- SchU3 (AEH42492.1; 661 aa, + strand): hypothetical protein
- SchF (AEH42493.1; 445 aa, + strand): 3-carboxymuconate cycloisomerase. predicted role: biosynthetic, additional
- SchG (AEH42494.1; 251 aa, - strand): type II thioesterase. predicted role: biosynthetic, additional; domain order Thioesterase
- AEH42495.1 (72 aa, - strand): hypothetical protein
- AEH42496.1 (154 aa, + strand): hypothetical protein
- AEH42497.1 (212 aa, - strand): chorismate mutase
- AEH42498.1 (460 aa, - strand): peptidase M20. predicted role: biosynthetic, additional

References: PMID 21173184, doi:10.1021/ja00813a047, doi:10.1016/j.tube.2017.09.001, doi:10.1247/csf.21.97